Acetyl-CoA biosynthesis in Yersinia pestis bv. Antiqua (strain Antiqua)

Class: Metabolic intermediate biosynthesis

Sub-pathway: acetyl-CoA from acetate
Step 1 of 2: Acetate kinase, gene ackA (YPA_2055), UniProt Q1C6A1, EC 2.7.2.1
  acetate + ATP = acetyl phosphate + ADP [RHEA:11352]
  Cofactors: Mg(2+), Mn(2+)
  Location: Cytoplasm
  Function: Catalyzes the formation of acetyl phosphate from acetate and ATP. Can also catalyze the reverse reaction.
  Evidence for the pathway: by sequence model
